Organism: Mus musculus

Receptors in cell-cell communication lists:
1. Acvr1b (Activin receptor type-1B): listed by LIANA mouse consensus, OmniPath ligrecextra; PMID 32196115
2. Acvr2a (Activin receptor type-2A): listed by LIANA mouse consensus, OmniPath ligrecextra; PMID 32196115
3. Smad3 (SMAD family member 3): listed by LIANA mouse consensus, OmniPath ligrecextra; PMID 32196115

Ligand: Cfc1
Protein name: Cryptic protein